Relations of Homo sapiens DGKA in HumanCyc, through Pathway Commons
The pairs below are inferred automatically from reactions and complexes. Any citations are for those, not for the pair itself.

DGKA catalyses a step that follows the step catalysed by CEL; LIPC; LIPE [PMID 8812477]; LIPF; LIPG; LPL [PMID 1969408]; PLCB1 [PMID 1333955, 1374290, 1376928, 1599430, 1644792, 1705565 and 24 more]; PLCB2 [PMID 1333955, 1374290, 1376928, 1599430, 1644792, 1705565 and 24 more]; PLCB3 [PMID 1333955, 1374290, 1376928, 1599430, 1644792, 1705565 and 40 more]; PLCB4 [PMID 1333955, 1644792, 2167438, 2175712, 2550068, 2841328 and 32 more]; PLCD1 [PMID 1333955, 1644792, 2167438, 2175712, 2550068, 2841328 and 33 more]; PLCD3 [PMID 1333955, 1644792, 2167438, 2175712, 2550068, 2841328 and 32 more]; PLCD4 [PMID 1644792, 2167438, 7607669, 7612006, 7633416, 7789993 and 16 more]; PLCE1 [PMID 1333955, 1644792, 2167438, 2175712, 2550068, 2841328 and 32 more]; PLCG1 [PMID 1333955, 1644792, 2167438, 2175712, 2550068, 2841328 and 32 more]; PLCG2 [PMID 1333955, 1374290, 1376928, 1599430, 1644792, 1705565 and 41 more]; PLCH1 [PMID 1333955, 1644792, 2167438, 2175712, 2550068, 2841328 and 32 more]; PLCH2 [PMID 1333955, 1644792, 2167438, 2175712, 2550068, 2841328 and 32 more]; PLCZ1 [PMID 1333955, 1644792, 2167438, 2175712, 2550068, 2841328 and 32 more]; PNLIP [PMID 10769148]; PNLIPRP2; PNLIPRP3; PNPLA2; PNPLA3; PNPLA4.
DGKA catalyses a step that follows the step catalysed by SAMD8; SGMS1 [PMID 14685263, 17449912]; SGMS2 [PMID 2175712, 4339164, 4817756, 8626548, 11080611, 14685263 and 5 more].
DGKA catalyses a step that precedes the step catalysed by CDS1 [PMID 9115637]; CDS2 [PMID 9889000]; PCNA [PMID 9889000]; PROKR2 [PMID 9889000]; TMEM230 [PMID 9889000].
DGKA controls consumption of 1,2-diacyl-sn-glycerol [PMID 2175712, 8626548, 11080611, 18062770].
DGKA controls production of 1,2-diacyl-sn-glycerol 3-phosphate [PMID 2175712, 8626548, 11080611, 18062770].